O-Phosphoviomycin (cpd01684) in ModelSEED biochemistry

formula C25H45N13O13P, charge 1, mass 766.0; SMILES NC(=O)N/C=C1\NC(=O)[C@H](CO)NC(=O)[C@H](COP(=O)([O-])[O-])NC(=O)[C@@H](NC(=O)C[C@@H]([NH3+])CCC[NH3+])CNC(=O)[C@H](C2C[C@H](O)[NH+]=C(N)N2)NC1=O; InChIKey KFNFRHMHJQINPB-IKZNKTFNSA-O

Synonyms: Phosphoviomycin

KEGG C02574; MetaCyc VIOMYCIN-P

Formed in:
- ATP + Viomycin <=> ADP + H+ + O-Phosphoviomycin (rxn02576, EC 2.7.1.103)
- H2O [inside] + ATP [inside] + O-Phosphoviomycin [inside] => ADP [inside] + Phosphate [inside] + H+ [inside] + O-Phosphoviomycin [outside] (rxn18896, EC 3.6.3.44)